5-Oxoprolinuria
Source: PathBank, through Pathway Commons. Organism: Homo sapiens.
The pairs below are inferred automatically from reactions and complexes. Any citations are for those, not for the pair itself.

Binary relations derived from the pathway's reactions:
- ANPEP catalyses a step that precedes the step catalysed by GCLC, GCLM [PMID 12675513].
- CASP7 catalyses a step that precedes the step catalysed by GCLC, GCLM.
- Each of GCLC, GCLM catalyses a step that precedes the step catalysed by GGCT [PMID 7826375, 9675072, 17932939, 18515354]; GSS [PMID 447639, 7646467, 7826375, 8896573, 9675072, 10369661 and 1 more].
- GGCT catalyses a step that precedes the step catalysed by GCLC, GCLM [PMID 10515893, 10733484, 12663448, 17932939, 18515354]; OPLAH [PMID 2570694, 9516961, 9751079, 17932939, 18515354, 21651516 and 1 more].
- GGT6 catalyses a step that precedes the step catalysed by ANPEP, CASP7; GCLC, GCLM [PMID 9080, 19463, 2573352, 7826375, 8813074, 9675072 and 7 more].
- GSS catalyses a step that precedes the step catalysed by GPX1 [PMID 807573, 2501828, 3457020, 5549561, 6816802, 7646467 and 9 more].
- GSTO2 catalyses a step that precedes the step catalysed by GGT6.
- OPLAH catalyses a step that precedes the step catalysed by GCLC, GCLM [PMID 7826375, 9516961, 9675072, 9751079, 10515893, 10733484 and 3 more].
- Each of S-(methyl)glutathione, L-alanine is consumed under control of GGT6.
- Each of ATP, L-glutamic acid, L-cysteine is consumed under control of GCLC, GCLM.
- glycine is consumed under control of GSS.
- hydrogen peroxide is consumed under control of GPX1 [PMID 807573, 3457020, 5549561, 8204670, 8428933, 10833429 and 10 more].
- glutathione is consumed under control of GGT6 [PMID 9080, 19463, 2573352, 8813074, 17924658, 18357469 and 2 more]; GPX1 [PMID 10833429, 10919671, 12398934, 12829378, 23152058, 25047527]; GSR, GSTO2.
- L-gamma-glutamyl-L-cysteine is consumed under control of GGCT, GSS.
- glutathione disulfide is consumed under control of GSR.
- 5-oxo-L-proline is consumed under control of OPLAH.
- bromomethane is consumed under control of GSTO2.
- L-cysteinylglycine is consumed under control of ANPEP [PMID 6126478, 12675513]; CASP7.
- gamma-Glu-Ala is consumed under control of GGCT [PMID 2570694].
- Each of S-(methyl)glutathione, 5-oxo-L-proline is used to produce L-glutamic acid.
- Each of ATP, L-glutamic acid, L-cysteine is used to produce ADP, L-gamma-glutamyl-L-cysteine, phosphoric acid.
- Each of glycine, glutathione disulfide is used to produce glutathione.
- hydrogen peroxide is used to produce glutathione disulfide.
- glutathione is used to produce L-cysteinylglycine, S-(methyl)glutathione, gamma-Glu-Ala, glutathione disulfide, hydrogen bromide.
- L-alanine is used to produce L-cysteinylglycine [PMID 7892271]; gamma-Glu-Ala.
- L-gamma-glutamyl-L-cysteine is used to produce 5-oxo-L-proline, L-cysteine, glutathione.
- bromomethane is used to produce S-(methyl)glutathione, hydrogen bromide.
- L-cysteinylglycine is used to produce L-cysteine, glycine [PMID 6126478, 12675513].
- gamma-Glu-Ala is used to produce 5-oxo-L-proline, L-alanine.
- ANPEP controls production of L-cysteine, glycine [PMID 6126478, 12675513].
- CASP7 controls production of L-cysteine, glycine.
- Each of GCLC, GCLM controls production of ADP, L-gamma-glutamyl-L-cysteine, phosphoric acid.
- GGCT controls production of L-alanine [PMID 2570694]; 5-oxo-L-proline, L-cysteine.
- GGT6 controls production of L-cysteinylglycine, L-glutamic acid, gamma-Glu-Ala.
- GPX1 controls production of glutathione disulfide.
- GSR controls production of glutathione [PMID 18638483]; glutathione disulfide.
- GSS controls production of glutathione [PMID 18487201].
- GSTO2 controls production of S-(methyl)glutathione, hydrogen bromide.
- OPLAH controls production of L-glutamic acid.
- ATP reacts with L-cysteine, L-glutamic acid.
- glycine reacts with L-gamma-glutamyl-L-cysteine.
- L-glutamic acid reacts with L-cysteine.
- hydrogen peroxide reacts with glutathione [PMID 3619451, 3693360, 9639555, 10833429, 10919671, 12398934 and 5 more].
- glutathione reacts with L-alanine, bromomethane.
- Found in complexes with one another: GCLC, GCLM [PMID 9675072, 9841880, 14681455, 21657237].

Genes (11): ANPEP, CASP7, GCLC, GCLM, GGCT, GGT6, GPX1, GSR, GSS, GSTO2, OPLAH
Small molecules (17): 5-oxo-L-proline; ADP; ATP; L-alanine; L-cysteine; L-cysteinylglycine; L-gamma-glutamyl-L-cysteine; L-glutamic acid; S-(methyl)glutathione; bromomethane; gamma-Glu-Ala; glutathione; glutathione disulfide; glycine; hydrogen bromide; hydrogen peroxide; phosphoric acid